# H2-Q4
Organism: Mus musculus

Receptors in cell-cell communication lists:
1. Cd8a (T-cell surface glycoprotein CD8 alpha chain): listed by CellChatDB v2; MHC-I signalling; cell-cell contact; KEGG: mmu04514
2. Cd8b1: listed by CellChatDB v2; MHC-I signalling; cell-cell contact; KEGG: mmu04514
3. Kir3dl1 (Killer cell immunoglobulin-like receptor 3DL1): listed by CellChatDB v2; MHC-I signalling; cell-cell contact; PMID 28484462